lantibiotic transport system ATP-binding protein
KEGG ortholog K20490
Symbol: nisF, spaF, cprA, epiF

[Pathways]
* ABC transporters (map02010)
* Two-component system (map02020)
* Quorum sensing (map02024)

[Functional classification]
* KEGG Orthology (KO) > Brite Hierarchies > Protein families: signaling and cellular processes > Transporters
* Transporters > ABC transporters, prokaryotic type > ABC-2 type and other transporters > Lantibiotic transporter

[Cross-references]
* COG: COG4555
* TC: 3.A.1.124.1 3.A.1.124.2 3.A.1.124.6

[References]
* Siegers K and Entian KD. Genes involved in immunity to the lantibiotic nisin produced by Lactococcus lactis 6F3. Appl Environ Microbiol 61:1082-9 (1995) PMID:7793910
